Organism: Escherichia coli K-12
EC: 2.7.7.24
Copies in the complex: 4

Function
Catalyzes the formation of dTDP-glucose, from dTTP and glucose 1-phosphate, as well as its pyrophosphorolysis.

Reactions catalysed
α-D-glucose-1-phosphate + Thymidine 5'-triphosphate + Hydrogen Ion => Pyrophosphate + dTDP-D-glucose

Enzyme or complex: dTDP-glucose pyrophosphorylase (Glucose-1-phosphate thymidylyltransferase 2, rffH, UniProt P61887)